SOX4 (SRY-box transcription factor 4)
Homo sapiens, CollecTRI2

Regulator class: DNA-binding transcription factor
Content: signed links from curated resources and from text mining of abstracts (ExTRI2); counts in brackets are statements of an increase or a decrease

Activated targets (84):
- ACAN (aggrecan): ExTRI2 (3 up, 0 down); PMID 33778274, 34051020
- ADAM28 (ADAM metallopeptidase domain 28): ExTRI2 (4 up, 0 down); PMID 29882245
- ADAMTS5 (ADAM metallopeptidase with thrombospondin type 1 motif 5): ExTRI2 (6 up, 1 down); PMID 30016600, 34051020, 33778274
- AKR1B10P1 (aldo-keto reductase family 1 member B10 pseudogene 1): ExTRI2; PMID 33042431
- AKT1 (AKT serine/threonine kinase 1): ExTRI2 (4 up, 1 down); PMID 26701805, 35294319, 28760661, 25366337, 34945712, 29442040
- ALK (ALK receptor tyrosine kinase): ExTRI2; PMID 28837676
- ARHGAP9 (Rho GTPase activating protein 9): ExTRI2; PMID 34159626
- AZI2 (5-azacytidine induced 2): ExTRI2 (2 up, 0 down); PMID 23482931
- BBC3 (BCL2 binding component 3): ExTRI2, NTNU Curated (8 up, 0 down); PMID 23916609, 29760954, 16618720
- BCL2 (BCL2 apoptosis regulator): ExTRI2; PMID 29767266
- BCL2L11 (BCL2 like 11): ExTRI2; PMID 32657438
- CALD1 (caldesmon 1): ExTRI2, NTNU Curated (2 up, 0 down); PMID 24046453, 26291311
- CCND1 (cyclin D1): ExTRI2 (2 up, 0 down); PMID 21165564, 32944348
- CD2 (CD2 molecule): ExTRI2; PMID 7706298
- CDH2 (cadherin 2): ExTRI2, NTNU Curated (2 up, 0 down); PMID 23301048
- CRABP2 (cellular retinoic acid binding protein 2): ExTRI2; PMID 37673293
- CTNNB1 (catenin beta 1): ExTRI2 (9 up, 1 down); PMID 28532536, 32944348, 26701805, 23402613, 22231735, 29441981, 22098624, 17875931 and 3 more
- CUL4B (cullin 4B): ExTRI2; PMID 30872583
- CXCL12 (C-X-C motif chemokine ligand 12): ExTRI2 (3 up, 0 down); PMID 32404985
- CXCL13 (C-X-C motif chemokine ligand 13): ExTRI2 (2 up, 0 down); PMID 30232328, 37094946
- DANCR (differentiation antagonizing non-protein coding RNA): ExTRI2 (4 up, 0 down); PMID 26514989, 27982693, 30906628
- DICER1 (dicer 1, ribonuclease III): ExTRI2, TRRUST, SIGNOR, GEREDB (6 up, 0 down); PMID 22098624, 22689055, 19147588, 23259424, 20019190
- DKK1 (dickkopf Wnt signaling pathway inhibitor 1): ExTRI2; PMID 33536061
- ENTPD1 (ectonucleoside triphosphate diphosphohydrolase 1): ExTRI2 (2 up, 0 down); PMID 32319705
- EOMES (eomesodermin): ExTRI2; PMID 26203155
- FBXW7 (F-box and WD repeat domain containing 7): ExTRI2 (3 up, 0 down); PMID 35662647
- FEZF2 (FEZ family zinc finger 2): ExTRI2; PMID 22678282
- FN1 (fibronectin 1): ExTRI2; PMID 23301048
- FOXO1 (forkhead box O1): ExTRI2; PMID 35244538
- GCG (glucagon): NTNU Curated; PMID 16055112
- GCKR (glucokinase regulator): NTNU Curated; PMID 23482931
- HDAC1 (histone deacetylase 1): ExTRI2 (3 up, 0 down); PMID 33482915
- HDAC8 (histone deacetylase 8): ExTRI2, TRRUST, DoRothEA_A (6 up, 0 down); PMID 23482931
- HES5 (hes family bHLH transcription factor 5): ExTRI2 (2 up, 0 down); PMID 30343100
- HNF4A (hepatocyte nuclear factor 4 alpha): ExTRI2 (5 up, 1 down); PMID 32084507, 23402613, 21165564, 17875931
- IGF1R (insulin like growth factor 1 receptor): ExTRI2 (2 up, 0 down); PMID 32054205
- LEMD1 (LEM domain containing 1): ExTRI2 (3 up, 0 down); PMID 35294319
- LINC00511 (long independently transcribed non-coding RNA 511): ExTRI2 (2 up, 0 down); PMID 34427967
- LYZ (lysozyme): ExTRI2; PMID 28625800
- MAP4K5 (mitogen-activated protein kinase kinase kinase kinase 5): ExTRI2 (2 up, 0 down); PMID 23482931
- MBP (myelin basic protein): ExTRI2; PMID 17515609
- MCM3AP (minichromosome maintenance complex component 3 associated protein): ExTRI2 (2 up, 0 down); PMID 35202986
- MECOM (MDS1 and EVI1 complex locus): ExTRI2, GEREDB, NTNU Curated (6 up, 0 down); PMID 16204320
- MEG3 (maternally expressed 3): ExTRI2; PMID 35838912
- MEX3A (mex-3 RNA binding family member A): ExTRI2; PMID 36867268
- MIR126 (microRNA 126): ExTRI2 (2 up, 0 down); PMID 32419068, 32715403
- MIR1269A (microRNA 1269a): ExTRI2; PMID 25872451
- MIR17HG (miR-17-92a-1 cluster host gene): ExTRI2; PMID 31238254
- MIR208A (microRNA 208a): ExTRI2; PMID 35838912
- MMP9 (matrix metallopeptidase 9): ExTRI2 (5 up, 1 down); PMID 37294072, 28627651, 29038881
- MYC (MYC proto-oncogene, bHLH transcription factor): ExTRI2; PMID 32944348, 34863188
- NCAM1 (neural cell adhesion molecule 1): ExTRI2, TRRUST, GEREDB, NTNU Curated, DoRothEA_A (7 up, 0 down); PMID 20049565
- NEUROD1 (neuronal differentiation 1): ExTRI2; PMID 28157484
- NEUROD4 (neuronal differentiation 4): ExTRI2; PMID 28157484
- NPHS1 (NPHS1 adhesion molecule, nephrin): ExTRI2; PMID 23559562
- POU5F1 (POU class 5 homeobox 1): ExTRI2; PMID 30258935
- PPP3CA (protein phosphatase 3 catalytic subunit alpha): ExTRI2 (2 up, 0 down); PMID 25059387
- PRDM9 (PR/SET domain 9): ExTRI2 (2 up, 0 down); PMID 26648239, 37375678, 31811272
- PTGDR (prostaglandin D2 receptor): ExTRI2; PMID 33854048
- RELA (RELA proto-oncogene, NF-kB subunit): ExTRI2 (3 up, 0 down); PMID 29767266, 28627651
- SEMA3C (semaphorin 3C): ExTRI2; PMID 18504433
- SERPINE2 (serpin family E member 2): ExTRI2; PMID 37738042, 34739154
- SHH (sonic hedgehog signaling molecule): ExTRI2; PMID 37646828
- SMAD2 (SMAD family member 2): ExTRI2; PMID 29442040
- SMAD3 (SMAD family member 3): ExTRI2; PMID 30137431, 29442040
- SNAI1 (snail family transcriptional repressor 1): ExTRI2; PMID 30258935, 26648239, 30072631
- SNAI2 (snail family transcriptional repressor 2): ExTRI2 (2 up, 0 down); PMID 26841870
- SNHG12 (small nucleolar RNA host gene 12): ExTRI2; PMID 32239639
- SNHG9 (small nucleolar RNA host gene 9): ExTRI2; PMID 36004648
- SOX2 (SRY-box transcription factor 2): ExTRI2, NTNU Curated (7 up, 0 down); PMID 21987575, 27105574, 30258935, 23613880, 19896441, 35727735
- SOX4 (SRY-box transcription factor 4): NTNU Curated; PMID 16204320
- SRC (SRC proto-oncogene, non-receptor tyrosine kinase): ExTRI2; PMID 23345330
- SREBF1 (sterol regulatory element binding transcription factor 1): ExTRI2; PMID 30181160
- STXBP6 (syntaxin binding protein 6): ExTRI2; PMID 26993066
- TCF4 (transcription factor 4): ExTRI2 (3 up, 0 down); PMID 22231735
- TGFBR2 (transforming growth factor beta receptor 2): ExTRI2 (2 up, 0 down); PMID 33837205
- THAP9 (THAP domain containing 9): ExTRI2; PMID 33854048
- TWIST1 (twist family bHLH transcription factor 1): ExTRI2; PMID 30258935, 26648239, 30072631
- UCP1 (uncoupling protein 1): ExTRI2; PMID 36451857
- VEGFA (vascular endothelial growth factor A): ExTRI2 (3 up, 0 down); PMID 37244634
- VIM (vimentin): ExTRI2 (3 up, 0 down); PMID 28466783, 23301048, 26396670, 28861152, 27186391
- WNT1 (Wnt family member 1): ExTRI2; PMID 32944348
- WNT2 (Wnt family member 2): ExTRI2; PMID 37634009
- ZEB1 (zinc finger E-box binding homeobox 1): ExTRI2; PMID 30258935

Repressed targets (27):
- CDH1 (cadherin 1): ExTRI2 (1 up, 1 down); PMID 28466783, 26396670, 28861152, 27186391
- MMP2 (matrix metallopeptidase 2): ExTRI2 (2 up, 1 down); PMID 28810927, 28627651
- WNT5A (Wnt family member 5A): ExTRI2 (0 up, 3 down); PMID 31268162
- SPI1 (Spi-1 proto-oncogene): ExTRI2 (1 up, 3 down); PMID 21878674, 26673819
- TP53 (tumor protein p53): ExTRI2 (2 up, 2 down); PMID 20400479, 28653608, 19234109, 29038881, 31124131, 28450532
- RB1 (RB transcriptional corepressor 1): ExTRI2; PMID 31238254
- ADAMTS4 (ADAM metallopeptidase with thrombospondin type 1 motif 4): ExTRI2 (4 up, 1 down); PMID 30016600, 34051020
- GATA3 (GATA binding protein 3): ExTRI2 (0 up, 2 down); PMID 22751141, 35662647
- MIR31 (microRNA 31): ExTRI2 (0 up, 4 down); PMID 25644061
- MYD88 (MYD88 innate immune signal transduction adaptor): ExTRI2; PMID 33517839
- RBP1 (retinol binding protein 1): ExTRI2; PMID 22084397
- COL11A2 (collagen type XI alpha 2 chain): ExTRI2; PMID 29767266
- TEAD2 (TEA domain transcription factor 2): ExTRI2; PMID 22084397
- TIMP1 (TIMP metallopeptidase inhibitor 1): ExTRI2; PMID 28118321
- CYLD (CYLD lysine 63 deubiquitinase): ExTRI2 (0 up, 2 down); PMID 34927777
- CASP3 (caspase 3): ExTRI2 (0 up, 2 down); PMID 25565486, 29038881
- NFKB1 (nuclear factor kappa B subunit 1): ExTRI2; PMID 20952589
- ABCG2 (ATP binding cassette subfamily G member 2 (JR blood group)): ExTRI2 (2 up, 2 down); PMID 29020498, 26583330
- CDKN1A (cyclin dependent kinase inhibitor 1A): ExTRI2, NTNU Curated (2 up, 1 down); PMID 22231735, 28495880
- SLC7A11 (solute carrier family 7 member 11): ExTRI2; PMID 38169402
- BAX (BCL2 associated X, apoptosis regulator): ExTRI2, NTNU Curated (0 up, 5 down); PMID 20400479, 29038881, 29767266
- MIR212 (microRNA 212): ExTRI2 (0 up, 3 down); PMID 27812929
- MIR132 (microRNA 132): ExTRI2 (0 up, 3 down); PMID 27812929
- EZH2 (enhancer of zeste 2 polycomb repressive complex 2 subunit): ExTRI2 (2 up, 2 down); PMID 23764001, 38169402, 26648239, 28810927, 37375678, 31811272
- MYB (MYB proto-oncogene, transcription factor): ExTRI2; PMID 22084397
- SOX9 (SRY-box transcription factor 9): ExTRI2; PMID 28118982
- MIR1295A (microRNA 1295a): ExTRI2; PMID 27831649

Targets with no sign in the literature, given a positive sign by the database's default rules (52):
- AGO1 (argonaute RISC component 1): ExTRI2, TRRUST, GEREDB; PMID 19147588, 20019190
- AXIN2 (axin 2): ExTRI2, TRRUST; PMID 22098624
- BANF1 (barrier to autointegration nuclear assembly factor 1): ExTRI2; PMID 25969425
- BCL10 (BCL10 immune signaling adaptor): ExTRI2; PMID 16618720
- BLK (BLK proto-oncogene, Src family tyrosine kinase): ExTRI2; PMID 23562159
- CDK1 (cyclin dependent kinase 1): ExTRI2; PMID 35402074
- CDK4 (cyclin dependent kinase 4): ExTRI2; PMID 34863188
- CREB1 (cAMP responsive element binding protein 1): ExTRI2; PMID 22627767
- CSF1 (colony stimulating factor 1): ExTRI2; PMID 16618720
- DHX9 (DExH-box helicase 9): ExTRI2, TRRUST, GEREDB; PMID 19147588, 22098624
- DLL1 (delta like canonical Notch ligand 1): NTNU Curated; PMID 19147588
- EDN1 (endothelin 1): ExTRI2; PMID 30507376
- EGFR (epidermal growth factor receptor): ExTRI2, NTNU Curated; PMID 19147588, 23389731, 25181339
- EIF4E (eukaryotic translation initiation factor 4E): ExTRI2; PMID 34863188
- ESM1 (endothelial cell specific molecule 1): ExTRI2; PMID 31073279
- FOXA1 (forkhead box A1): ExTRI2; PMID 19147588
- FSCN1 (fascin actin-bundling protein 1): ExTRI2; PMID 31492871
- FZD5 (frizzled class receptor 5): ExTRI2, NTNU Curated; PMID 19147588
- GFAP (glial fibrillary acidic protein): ExTRI2; PMID 17507571
- GJA1 (gap junction protein alpha 1): ExTRI2; PMID 30080944
- GNRH1 (gonadotropin releasing hormone 1): ExTRI2; PMID 21527504
- GRK5 (G protein-coupled receptor kinase 5): ExTRI2; PMID 37520700
- HK2 (hexokinase 2): ExTRI2; PMID 28760661, 37745600
- HLA-C (major histocompatibility complex, class I, C): ExTRI2; PMID 8268656
- HSPA4 (heat shock protein family A (Hsp70) member 4): ExTRI2; PMID 19147588, 35442158
- IGLL1 (immunoglobulin lambda like polypeptide 1): GEREDB; PMID 20621055
- IL5 (interleukin 5): ExTRI2; PMID 22751141
- KMT2A (lysine methyltransferase 2A): ExTRI2, TRRUST; PMID 20019190, 19147588
- LAMP1 (lysosome associated membrane protein 1): ExTRI2; PMID 25969425
- LDHA (lactate dehydrogenase A): ExTRI2; PMID 28760661
- MAP2K2 (mitogen-activated protein kinase kinase 2): ExTRI2; PMID 25969425
- MAP2K5 (mitogen-activated protein kinase kinase 5): ExTRI2; PMID 16585165
- MAPK1 (mitogen-activated protein kinase 1): ExTRI2; PMID 34753136
- METTL3 (methyltransferase 3, N6-adenosine-methyltransferase complex catalytic subunit): ExTRI2; PMID 34586728
- NCOA4 (nuclear receptor coactivator 4): ExTRI2; PMID 16618720
- NKX3-1 (NK3 homeobox 1): ExTRI2, TRRUST; PMID 20019190, 19147588
- NRP1 (neuropilin 1): ExTRI2; PMID 18504433
- NRP2 (neuropilin 2): ExTRI2; PMID 16585165
- PGR (progesterone receptor): ExTRI2; PMID 35244538
- PIK3R3 (phosphoinositide-3-kinase regulatory subunit 3): ExTRI2; PMID 16585165
- PLAGL2 (PLAG1 like zinc finger 2): ExTRI2; PMID 31911754
- PTCH1 (patched 1): ExTRI2, NTNU Curated; PMID 19147588
- RORC (RAR related orphan receptor C): ExTRI2; PMID 23562159
- SOX11 (SRY-box transcription factor 11): ExTRI2; PMID 35529852, 36835620
- SP7 (Sp7 transcription factor): ExTRI2; PMID 17652162
- TCF7L1 (transcription factor 7 like 1): ExTRI2; PMID 24997151
- TLE1 (TLE family member 1, transcriptional corepressor): ExTRI2; PMID 16618720
- TNC (tenascin C): ExTRI2, NTNU Curated; PMID 19147588, 34633031, 31408364
- UBE2S (ubiquitin conjugating enzyme E2 S): ExTRI2; PMID 25969425
- WNT3A (Wnt family member 3A): ExTRI2; PMID 21823023
- ZC2HC1A (zinc finger C2HC-type containing 1A): ExTRI2; PMID 16585165
- ZNF281 (zinc finger protein 281): ExTRI2; PMID 19147588
